Organism: Cereibacter sphaeroides (strain ATCC 17029 / ATH 2.4.9) (Rhodobacter sphaeroides)

Sub-pathway: L-leucine from 3-methyl-2-oxobutanoate
Step 2 of 4: 3-isopropylmalate dehydratase large subunit, gene leuC (Rsph17029_2523), UniProt A3PMQ9, EC 4.2.1.33
  (2R,3S)-3-isopropylmalate = (2S)-2-isopropylmalate [RHEA:32287]
  Cofactors: [4Fe-4S] cluster
  Function: Catalyzes the isomerization between 2-isopropylmalate and 3-isopropylmalate, via the formation of 2-isopropylmaleate.
  Evidence for the pathway: by sequence model
Step 2 of 4: 3-isopropylmalate dehydratase small subunit, gene leuD (Rsph17029_2521), UniProt A3PMQ7, EC 4.2.1.33
  (2R,3S)-3-isopropylmalate = (2S)-2-isopropylmalate [RHEA:32287]
  Function: Catalyzes the isomerization between 2-isopropylmalate and 3-isopropylmalate, via the formation of 2-isopropylmaleate.
  Evidence for the pathway: by sequence model

Pathway: L-leucine biosynthesis (amino-acid biosynthesis) in Cereibacter sphaeroides (strain ATCC 17029 / ATH 2.4.9) (Rhodobacter sphaeroides).
